Ortholog: transforming growth factor beta-1-induced transcript 1 protein
KEGG ortholog K24315
Symbol: TGFB1I1

## Functional classification
* KEGG Orthology (KO) > Brite Hierarchies > Protein families: signaling and cellular processes > Domain-containing proteins not elsewhere classified
* Domain-containing proteins not elsewhere classified > LIM domain-containing proteins > Paxillin family proteins

## Genes in model organisms
* Homo sapiens (human): TGFB1I1
* Mus musculus (house mouse): Tgfb1i1
* Rattus norvegicus (rat): Tgfb1i1

## Cross-references
* GO: 0050681 0070411 0048495

## References
* Fujimoto N et al. Cloning and characterization of androgen receptor coactivator, ARA55, in human prostate. J Biol Chem 274:8316-21 (1999) PMID:10075738
